Pathway figure: X-linked osteoporosis in males
Paper: Insights and implications of sexual dimorphism in osteoporosis. Yuan-Yuan Zhang, et al. Bone Res. 2024;12(NA). PMC10874461, F2
Candidate Homo sapiens genes, from OCR of the figure and alias matching: VWF, PLS3, LRP5, LRP6, APC, CTNNB1

Caption: X-linked osteoporosis in males. X-linked osteoporosis is most likely more common in males, given the higher rates of mutation in genes, such as PLS3 and factor VIII (FVIII), that are located on the X chromosome. PLS3 deficiency induces an imbalance between bone resorption and formation, resulting in insufficient mineralization in osteoblasts, increased bone resorption in osteoclasts, and dysregulation of mechanosensing in osteocytes. A missing or defective clotting protein, factor VIII (FVIII), may directly disrupt bone homeostasis via the RANK/RANKL/OPG pathway in hemophilia A (HA) patients. The FVIII/VWF complex inhibits RANKL and increases the activity of OPG, thereby promoting osteogenesis. Activated FVIII detaches from VWF, binds to FIX, and then activates FX to FXa, which is responsible for the conversion of prothrombin into thrombin. Thrombin binds to PRL-1 to increase the production of IL-6, which further enhances the expression of RUNX2 and osteocalcin, decreasing the expression of RANKL. FVIII or FIX regulates the Wnt/β-catenin pathway and reduces the production of sclerostin to further inhibit the Wnt signaling pathway. OPG osteoprotegerin, RANKL receptor activator of nuclear factor-kappa B ligand, TNF-α tumor necrosis factor α, IFN-γ interferon-γ; IL-1β, interleukin-1β, IL-6 interleukin-6, MAPK mitogen-activated protein kinase, COX-2 cyclooxygenase 2, PGE2 prostaglandin E2, EP4 PGE2 receptor 4, RUNX2 runt-related transcription factor 2
